Pathway figure: The classical and nonclassical RAAS pathways on the vasculature
Paper: Des-Aspartate Angiotensin-1: A Dual-Targeted Therapeutic for Perivascular Inflammation and Vascular Dysfunction in Obesity. Ashok Kumar Mandal, et al. J Cardiovasc Transl Res. 2025 Oct 29;18(6). PMC12700942, F2

Caption: Effects of the classical and nonclassical RAAS pathways on the vasculature. In the classical pathway, angiotensin I undergoes conversion into angiotensin II along with its immediate metabolites, angiotensin III and angiotensin IV, as illustrated on the left side of the image, denoted by red dotted arrows. Angiotensin II exerts vasoconstrictive, inflammatory, and salt retention effects, exacerbating cardiovascular pathologies. The alternately produced peptides of the renin angiotensi –aldosterone system (RAAS), including angiotensin 1–7 (Ang 1–7) and DAA-I, serve to mitigate the detrimental effects of angiotensin II (Ang II), as illustrated on the right side of the image, indicated by a green dotted arrow. Aspartate (Asp), arginine (Arg), valine (Val), tyrosine (Tyr), isoleucine (Ile), histidine (His), proline (Pro), phenylalanine (Phe), leucine (Leu), angiotensin-converting enzyme (ACE), aminopeptidase A (AMPA), aminopeptidase B (AMPB), aminopeptidase N (AMPN), angiotensin-converting enzyme 2 (ACE2), angiotensin receptor type 1 (AT1 receptor), and angiotensin receptor type 2 (AT2 receptor). This image was drawn from the ideas generated from [31, 32]
